D-glycero-D-manno-heptose 7-phosphate biosynthesis in Shewanella oneidensis (strain ATCC 700550 / JCM 31522 / CIP 106686 / LMG 19005 / NCIMB 14063 / MR-1)

Class: Carbohydrate biosynthesis

Sub-pathway: D-glycero-alpha-D-manno-heptose 7-phosphate and D-glycero-beta-D-manno-heptose 7-phosphate from sedoheptulose 7-phosphate
Step 1 of 1: Phosphoheptose isomerase, gene gmhA (SO_0298), UniProt Q8EK08, EC 5.3.1.28
  2 D-sedoheptulose 7-phosphate = D-glycero-alpha-D-manno-heptose 7-phosphate + D-glycero-beta-D-manno-heptose 7-phosphate [RHEA:27489]
  Cofactors: Zn(2+)
  Location: Cytoplasm
  Evidence for the pathway: by sequence model
